rose anthocyanin biosynthesis II (via cyanidin 3-O-β-D-glucoside)

Source: MetaCyc pathway diagram

Identifier: PWY-7262

Processes:
1. UDP-α-D-glucose + cyanidin => UDP + H+ + cyanidin-3-O-β-D-glucoside
   catalysed by: anthocyanidin 3-O-glucosyltransferase; UDP-glucose:cyanidin 3-O-β-D-glucosyltransferase; UDP-glucose:cyanidin 3-O-β-D-glucosyltransferase (needs or is activated by Al3+) (inhibited by Hg2+, p-chloromercuribenzoate, Mn2+); flavonoid 3-O-glucosyltransferase; At5g17050
2. UDP-α-D-glucose + cyanidin-3-O-β-D-glucoside => cyanin + UDP
   catalysed by: flavonoid 5-O-glucosyltransferase; UDP-D-glucose:delphinidin-3-O-β-D-glucoside 5-O-glucosyltransferase [multifunctional] (inhibited by p-chloromercuribenzoate); anthocyanin 5-O-glucosyltransferase (inhibited by p-chloromercuribenzoate)
